# ANK3
Type: protein
Organism: Homo sapiens
Identifier: Q12955
Protein name: Ankyrin-3

Curated causal relations that act on it:
- CHL1 (Neural cell adhesion molecule L1-like protein) up-regulates the quantity of ANK3 by relocalization.
  Evidence (PMID 7961622; Rattus norvegicus, central nervous system): Neurofascin, L1, NrCAM, NgCAM, and neuroglian are membrane-spanning cell adhesion molecules with conserved cytoplasmic domains that are believed to play important roles in development of the nervous system. This report presents biochemical evidence that the cytoplasmic domains of these molecules associate directly with ankyrins, a family of spectrin-binding proteins located on the cytoplasmic surface of specialized plasma membrane domains.
- GLDN (Gliomedin) up-regulates the quantity of ANK3 by relocalization.
  Evidence (PMID 19840192; Homo sapiens, central nervous system): Ankyrin-G is recruited to the nodes of Ranvier by gliomedin, which is produced by Schwann cells and accumulates in the perinodal extracellular matrix. As a ligand for neurofascin-186, gliomedin causes the nodal clustering of this cell adhesion molecule, which in turn recruits to the nodal plasma membrane an ankyrin-G protein network consisting of voltage-gated sodium or potassium channels (KCNQ2/3) and β4-spectrin.
- NFASC (Neurofascin) up-regulates the quantity of ANK3 by relocalization.
  Evidence (PMID 7961622; Rattus norvegicus, central nervous system): Neurofascin, L1, NrCAM, NgCAM, and neuroglian are membrane-spanning cell adhesion molecules with conserved cytoplasmic domains that are believed to play important roles in development of the nervous system. This report presents biochemical evidence that the cytoplasmic domains of these molecules associate directly with ankyrins, a family of spectrin-binding proteins located on the cytoplasmic surface of specialized plasma membrane domains.
- NRCAM (Neuronal cell adhesion molecule) up-regulates the quantity of ANK3 by relocalization.
  Evidence (PMID 7961622; Rattus norvegicus, central nervous system): Neurofascin, L1, NrCAM, NgCAM, and neuroglian are membrane-spanning cell adhesion molecules with conserved cytoplasmic domains that are believed to play important roles in development of the nervous system. This report presents biochemical evidence that the cytoplasmic domains of these molecules associate directly with ankyrins, a family of spectrin-binding proteins located on the cytoplasmic surface of specialized plasma membrane domains.
- ELAVL3 (ELAV-like protein 3) down-regulates the quantity of ANK3 by post transcriptional regulation.
  Evidence (PMID 29614249; Homo sapiens, neuron): NElavl (composed of Elavl2, Elavl3, and Elavl4) proteins are the RNA-binding proteins that is specifically expressed in neurons, regulate the alternative splicing of target RNAs, and promote neuronal differentiation and maturation. Here, we found that the alternative splicing of AnkyrinG exon 34 was misregulated in the cerebella of Elavl3-/- mice. AnkyrinG is an essential factor for the formation of neuronal polarity and is required for normal neuronal functions.